Siderophore biosynthesis in Bos taurus (Bovine)

Class: Siderophore biosynthesis

Member: Dehydrogenase/reductase SDR family member 6, gene BDH2, UniProt Q3T046, EC 1.1.1.-, 1.1.1.30, 1.1.1.104
  4-oxo-L-proline + NADH + H(+) => cis-4-hydroxy-L-proline + NAD(+) [RHEA:13601]
  (R)-3-hydroxybutanoate + NAD(+) = acetoacetate + NADH + H(+) [RHEA:20521]
  Location: Cytoplasm
  Evidence for the pathway: by similarity
